Reaction: L-Leucyl-L-alanine (MNXM1371085) + Benzyloxycarbonyl-D-Ala-Gly (MNXM167186) = Benzyloxycarbonyl-D-Ala-Gly-Leu-Ala (MNXM167189) + H2O (WATER)
Not balanced or not checked.
Compounds:
- L-Leucyl-L-alanine (MNXM1371085; sabiorkM:24771), C9H18N2O3, charge 0, SMILES CC(C)CC(N)C(O)=NC(C)C(=O)O
- Benzyloxycarbonyl-D-Ala-Gly (MNXM167186; sabiorkM:29523)
- Benzyloxycarbonyl-D-Ala-Gly-Leu-Ala (MNXM167189; sabiorkM:29524)
- H2O (WATER; mnx:WATER), H2O, charge 0, SMILES [H]O[H]

The same reaction in each source database:
- SABIO-RK: H2O + Benzyloxycarbonyl-D-Ala-Gly-Leu-Ala = Leu-Ala + Benzyloxycarbonyl-D-Ala-Gly

Names: thermolysin
EC numbers: 3.4.24.27 (thermolysin)
Source identifiers: SABIO-RK 13852
MetaNetX MNXR132394
